BEX1 (Homo sapiens): relations recorded in Comparative Toxicogenomics Database
This database curates links between chemicals and genes. Its gene-to-gene pairs are inferred by rule, often only because both genes are linked to the same chemical, so the cited papers may not show a direct effect.

BEX1 has its expression controlled by INS [PMID 28628672]; NOG [PMID 27188386].
BEX1 is affected by 2,2',5,5'-tetrachlorobiphenyl [PMID 36804509]; 3-isobutyl-1-methyl-7H-xanthine [PMID 28628672]; 4,4'-sulfonyldiphenol [PMID 28628672]; Arsenic [PMID 25304211]; Lactic Acid [PMID 30851411]; acrylamide [PMID 32763439]; all-trans-retinoic acid [PMID 21934132]; benzo[a]pyrene [PMID 19152381, 20064835, 27901495]; bis(2-chloroethyl) sulfide [PMID 25102026]; bisphenol A [PMID 25181051, 27685785, 28628672, 33670352]; bisphenol F [PMID 28628672]; butan-1-ol [PMID 29432896]; butanal [PMID 26079696]; carbamazepine [PMID 25979313]; copper(II) sulfate [PMID 19549813]; cyclosporin A [PMID 25562108, 27989131]; dexamethasone [PMID 28628672]; dicrotophos [PMID 28302478]; dorsomorphin [PMID 27188386]; doxorubicin [PMID 29803840]; ethanol [PMID 23378141, 29432896]; folic acid [PMID 23378141]; hydrogen peroxide [PMID 21179406]; indometacin [PMID 28628672]; isobutanol [PMID 29432896].
BEX1 is affected by nickel sulfate [PMID 22714537]; phenylmercury acetate [PMID 26272509, 27188386]; quercetin [PMID 21632981]; silicon dioxide [PMID 34973136]; sunitinib [PMID 31533062]; tert-butyl hydroperoxide [PMID 15336504]; tunicamycin [PMID 22378314]; valproic acid [PMID 23179753, 24383497, 24935251, 25979313, 26272509, 27188386 and 1 more].